ICAM4
Organism: Homo sapiens
Identifier: Q14773
Protein name: Intercellular adhesion molecule 4

Regulation collected from pathway and interaction resources:
1. RHAG (Ammonium transporter Rh type A) acts on ICAM4 [HPRD, Ramilowski2015, SPIKE; PMID 23417980, 8563755, 16189514]
2. H3BM21+ITGA2B complex acts on ICAM4 [Baccin2019; PMID 16988024]
3. H3BM21+ITGAV complex acts on ICAM4 [Baccin2019; PMID 16988024]
4. ITGA2B+ITGB3 complex acts on ICAM4 [Baccin2019; PMID 16988024]
5. ITGAV+ITGB3 complex acts on ICAM4 [Baccin2019; PMID 16988024]
6. GATA2 (Endothelial transcription factor GATA-2) induces transcription of ICAM4 [DoRothEA-A, JASPAR, ORegAnno, DoRothEA confidence A; PMID 22951020]
7. Transcription factors without a cited paper, each regulates transcription of ICAM4: ETS1 [HOCOMOCO, RegNetwork, TRED, DoRothEA confidence C]
8. Binding partners, no direction known: KRT31 [HuRI, IntAct; PMID 25416956, 32296183]

Intercellular roles and location: adhesion, cell adhesion, cell surface, cell surface ligand, extracellular, intracellular, ligand, plasma membrane, plasma membrane transmembrane, secreted, transmembrane, transmembrane predicted